One subsystem of Curated model of A. baumannii ATCC 19606 (BioModels MODEL2406250008), a genome-scale metabolic model of Acinetobacter baumannii ATCC 19606 = CIP 70.34 = JCM 6841: 2 reactions and 1 gene.

1. L-Leucine:2-oxoglutarate aminotransferase, EC 2.6.1.6, 2.6.1.42, 2.6.1.67
   4-Methyl-2-oxopentanoate + L-Glutamate ⇌ 2-Oxoglutarate + L-Leucine  (cytoplasm)
   Genes: PROKKA_01760

2. L-Isoleucine:2-oxoglutarate aminotransferase, EC 2.6.1.42
   L-Isoleucine + 2-Oxoglutarate ⇌ (S)-3-Methyl-2-oxopentanoic acid + L-Glutamate  (cytoplasm)
   Genes: PROKKA_01760

Subsystem: Valine, leucine and isoleucine degradation; rn00290 Valine, leucine and isoleucine biosynthesis; rn00966 Glucosinolate biosynthesis; rn01100 Metabolic pathways; rn01110 Biosynthesis of secondary metabolites; rn01210 2-Oxocarboxylic acid metabolism; rn01230 Biosynthesis of amino acids